Pathway figure: Comparative Transcriptome Analysis of Iron and Zinc Deficiency in Maize (Zea mays L.)
Paper: Comparative Transcriptome Analysis of Iron and Zinc Deficiency in Maize (Zea mays L.). Mallana Gowdra Mallikarjuna, et al. Plants (Basel). 2020 Dec;9(12):1812. PMC7767415, F7

Caption: The transcription factors (TFs) and miRNAs mediated the regulation of differentially expressed transporters under Fe and Zn deficiency in maize: the regulatory network is characterized by 148 miRNA–target gene and 306 TF–target genes interactions. The green triangles represent the TFs, the red ovals represent the target transporters and mugineic acid pathway genes, and the blue diamonds represent miRNAs.
